Reaction: acetyl-CoA + Tetradecandioyl-CoA = 3-Oxohexadecandioyl-CoA + CoA
Not balanced or not checked.
Compounds:
- acetyl-CoA (MNXM1104266; chebi:57288), C23H34N7O17P3S, charge -4, SMILES CC(=O)SCCNC(=O)CCNC(=O)[C@H](O)C(C)(C)COP(=O)([O-])OP(=O)([O-])OC[C@H]1O[C@@H](N2C=NC3=C2N=CN=C3N)[C@H](O)[C@@H]1OP(=O)([O-])[O-]
- Tetradecandioyl-CoA (MNXM169216; sabiorkM:23757)
- 3-Oxohexadecandioyl-CoA (MNXM166243; sabiorkM:23750)
- CoA (MNXM727276; chebi:57287), C21H32N7O16P3S, charge -4, SMILES CC(C)(COP(=O)([O-])OP(=O)([O-])OC[C@H]1O[C@@H](N2C=NC3=C2N=CN=C3N)[C@H](O)[C@@H]1OP(=O)([O-])[O-])[C@@H](O)C(=O)NCCC(=O)NCCS

The same reaction in each source database:
- SABIO-RK: Coenzyme A + 3-Oxohexadecandioyl-CoA = Acetyl-CoA + Tetradecandioyl-CoA

Names: acetyl-CoA C-acyltransferase
EC numbers: 2.3.1.16 (acetyl-CoA C-acyltransferase)
Source identifiers: SABIO-RK 9696
MetaNetX MNXR133920
